# Mitomycin A
KEGG compound C21161

Properties
  Formula: C16H19N3O6
  Exact mass: 349.1274
  Mol weight: 349.34

Reactions
  S-Adenosyl-L-methionine + 7-Demethylmitomycin A <=> S-Adenosyl-L-homocysteine + Mitomycin A (R11191, EC 2.1.1.316)

Cross-references
  PubChem: 313369421
  ChEBI: 85412
  PDB-CCD: MQA[PDBj]
